Relations of Homo sapiens SLA in Comparative Toxicogenomics Database, through Pathway Commons
Gene-to-gene relations here were derived automatically, often by joining two papers through a shared chemical. They need not mean that one gene acts on the other.

SLA has its expression controlled by TGFB1 [PMID 30165855].
SLA is affected by 17beta-estradiol [PMID 22217510, 30165855]; 5-aza-2'-deoxycytidine [PMID 19194470]; Arsenic Trioxide [PMID 15894607]; CGP 52608 [PMID 28238834]; N(alpha)-methyl-L-tryptophan [PMID 31054353]; S-(1,2-dichlorovinyl)-L-cysteine [PMID 35811015]; all-trans-retinoic acid [PMID 9020066, 15498508, 15894607, 17218384, 33167477]; bathocuproine disulfonic acid [PMID 15477007]; benzo[a]pyrene [PMID 20064835, 27901495, 30157460]; bisphenol A [PMID 30816183, 33476716]; butanal [PMID 26079696]; calcitriol [PMID 26485663]; cisplatin [PMID 27594783]; cycloheximide [PMID 9020066]; cylindrospermopsin [PMID 24921660]; cytarabine [PMID 19194470]; dexamethasone [PMID 12782123]; ionomycin [PMID 15477007]; isotretinoin [PMID 20436886]; lipopolysaccharide [PMID 35811015]; nickel atom [PMID 25583101]; norethisterone acetate [PMID 22217510]; paracetamol [PMID 21420995]; phorbol 13-acetate 12-myristate [PMID 15477007]; pyrrolidine dithiocarbamate [PMID 15477007].
SLA is affected by tamibarotene [PMID 15498508]; tebuconazole [PMID 30458266]; triclosan [PMID 30510588]; valproic acid [PMID 25979313, 29154799]; zebularine [PMID 19194470].
SLA is in a complex with RORA.